L-tryptophan degradation (kynurenine pathway)
Source: HumanCyc, through Pathway Commons. Organism: Homo sapiens.
Pathway Commons derived these pairs by rule from the database's reactions. Any PMIDs belong to those reactions, and may not test the pair.

Network:
- Each of (1S)-N-(1,3-benzodioxol-5-yl)-1-(hydroxymethyl)-7-methoxy-9-methyl-1'-spiro[2,3-dihydro-1H-pyrido[3,4-b]indole-4,4'-piperidine]carboxamide, chloride, pyridoxal 5'-phosphate(2-) affects KMO [PMID 9237672, 10672018].
- 3-hydroxybenzoate affects HAAO [PMID 7514594, 12007609].
- Each of kynurenic acid, iron(2+), iron(3+), quinolinate(2-), picolinate, cobalt(2+), chromium(3+) affects ACMSD [PMID 12140278, 17288562].
- sodium(1+) affects ACAT1 [PMID 17371050].
- potassium(1+) affects ACAT1 [PMID 5725512, 8487503, 17371050].
- Each of zinc(2+), cadmium(2+) affects ACMSD [PMID 12140278, 17288562]; HAAO [PMID 12007609].
- ACAT1 catalyses a step that precedes the step catalysed by ACAT2 [PMID 5725512, 15733928, 17371050]; DHTKD1 [PMID 2188967, 9727038, 11752427, 15946682, 17371050, 20167786 and 2 more].
- ACAT2 catalyses a step that precedes the step catalysed by ACAT1 [PMID 5725512, 15733928, 17371050]; DHTKD1 [PMID 15733928, 23141293].
- ACMSD catalyses a step that precedes the step catalysed by ALDH8A1 [PMID 12140278, 17288562, 29703752].
- AFMID catalyses a step that precedes the step catalysed by KMO [PMID 9237672, 10672018, 12007602]; KYNU [PMID 9180257].
- DHTKD1 catalyses a step that precedes the step catalysed by GCDH [PMID 2188967, 9727038, 11705404, 11752427, 15274622, 15946682 and 2 more].
- GCDH catalyses a step that precedes the step catalysed by ECHS1 [PMID 7558027, 9073515, 11705404].
- HAAO catalyses a step that precedes the step catalysed by ACMSD [PMID 7514594, 12007609, 12140278, 17288562].
- IDO1 catalyses a step that precedes the step catalysed by AFMID [PMID 26687, 1907934, 8666386, 11469796, 12007602, 12766158 and 3 more].
- IDO2 catalyses a step that precedes the step catalysed by AFMID [PMID 26687, 1907934, 8666386, 11469796, 12007602, 16477023 and 1 more].
- KMO catalyses a step that precedes the step catalysed by KYNU [PMID 9180257, 9237672, 10672018].
- KYNU catalyses a step that precedes the step catalysed by HAAO [PMID 7514594, 9180257, 12007609].
- TDO2 catalyses a step that precedes the step catalysed by AFMID [PMID 26687, 1907934, 8666386, 11469796, 12007602, 16477023 and 3 more].
- 3-hydroxyanthranilate is consumed under control of HAAO [PMID 7514594, 12007609].
- acetoacetyl-CoA(4-) is consumed under control of ACAT1 [PMID 3709573, 17371050]; ACAT2 [PMID 15733928].
- coenzyme A(4-) is consumed under control of ACAT1 [PMID 676035, 3709573, 5725512, 8584017, 17371050]; ACAT2 [PMID 8584017, 15733928]; DHTKD1 [PMID 2188967, 9727038, 11752427, 15946682, 23141293].
- acetyl-CoA(4-) is consumed under control of ACAT1 [PMID 676035, 17371050, 20167786, 34289383]; ACAT2 [PMID 7911016, 9380443, 11108725, 15733928].
- crotonoyl-CoA(4-) is consumed under control of ECHS1 [PMID 7558027, 9073515, 13295248].
- trans-4-carboxybut-2-enoyl-CoA(5-) is consumed under control of GCDH [PMID 11705404].
- glutaryl-CoA(5-) is consumed under control of GCDH [PMID 11705404, 15274622, 18775954].
- 2-aminomuconate 6-semialdehyde(1-) is consumed under control of ALDH8A1 [PMID 29703752].
- 2-oxoadipate(2-) is consumed under control of DHTKD1 [PMID 2188967, 9727038, 11752427, 15946682, 23141293].
- L-tryptophan zwitterion is consumed under control of IDO1 [PMID 26687, 1907934, 8666386, 11469796, 12766158, 16477023 and 2 more]; IDO2 [PMID 26687, 1907934, 8666386, 11469796, 16477023, 17671174]; TDO2 [PMID 26687, 1907934, 8666386, 11469796, 16477023, 17671174 and 2 more].
- L-kynurenine zwitterion is consumed under control of KMO [PMID 9237672, 10672018].
- 3-hydroxy-L-kynurenine zwitterion is consumed under control of KYNU [PMID 9180257].
- N-formyl-L-kynurenine zwitterion is consumed under control of AFMID.
- cis,cis-2-amino-3-(3-oxoprop-1-enyl)but-2-enedioate is consumed under control of ACMSD [PMID 12140278, 17288562].
- 3-hydroxyanthranilate is used to produce cis,cis-2-amino-3-(3-oxoprop-1-enyl)but-2-enedioate [PMID 7514594].
- acetoacetyl-CoA(4-) is used to produce acetyl-CoA(4-) [PMID 3709573].
- coenzyme A(4-) is used to produce acetyl-CoA(4-) [PMID 238571, 676035, 1121274, 1127438, 1358203, 1371749 and 117 more]; glutaryl-CoA(5-) [PMID 2188967, 9620315, 9727038, 11752427, 15946682, 16602100].
- acetyl-CoA(4-) is used to produce acetoacetyl-CoA(4-) [PMID 3709573, 7911016, 9380443, 11108725]; coenzyme A(4-) [PMID 34392, 676035, 1121274, 1127438, 1339386, 1358203 and 233 more].
- (S)-3-hydroxybutanoyl-CoA(4-) is used to produce acetoacetyl-CoA(4-).
- crotonoyl-CoA(4-) is used to produce (S)-3-hydroxybutanoyl-CoA(4-).
- trans-4-carboxybut-2-enoyl-CoA(5-) is used to produce crotonoyl-CoA(4-).
- glutaryl-CoA(5-) is used to produce trans-4-carboxybut-2-enoyl-CoA(5-).
- 2-aminomuconate 6-semialdehyde(1-) is used to produce (2Z,4E)-2-ammoniomuconate(1-).
- 2-oxoadipate(2-) is used to produce glutaryl-CoA(5-) [PMID 2188967, 9727038, 11752427, 15946682].
- L-tryptophan zwitterion is used to produce N-formyl-L-kynurenine zwitterion.
- L-kynurenine zwitterion is used to produce 3-hydroxy-L-kynurenine zwitterion.
- 3-hydroxy-L-kynurenine zwitterion is used to produce 3-hydroxyanthranilate, L-alanine zwitterion.
- N-formyl-L-kynurenine zwitterion is used to produce L-kynurenine zwitterion, formate.
- (3E)-2-oxohex-3-enedioate is used to produce 2-oxoadipate(2-).
- (2Z,4E)-2-ammoniomuconate(1-) is used to produce (3E)-2-oxohex-3-enedioate, ammonium.
- cis,cis-2-amino-3-(3-oxoprop-1-enyl)but-2-enedioate is used to produce 2-aminomuconate 6-semialdehyde(1-) [PMID 12140278].
- ACAT1 controls production of acetoacetyl-CoA(4-) [PMID 17371050]; coenzyme A(4-) [PMID 676035, 17371050, 20167786, 34289383]; acetyl-CoA(4-) [PMID 676035, 3709573, 5725512, 17371050].
- ACAT2 controls production of acetoacetyl-CoA(4-), coenzyme A(4-) [PMID 7911016, 9380443, 11108725, 15733928]; acetyl-CoA(4-) [PMID 15733928].
- ACMSD controls production of 2-aminomuconate 6-semialdehyde(1-) [PMID 12140278, 17288562].
- AFMID controls production of formate [PMID 12007602]; L-kynurenine zwitterion.
- ALDH8A1 controls production of (2Z,4E)-2-ammoniomuconate(1-) [PMID 29703752].
- DHTKD1 controls production of glutaryl-CoA(5-) [PMID 2188967, 9727038, 11752427, 15946682, 23141293].
- ECHS1 controls production of (S)-3-hydroxybutanoyl-CoA(4-).
- GCDH controls production of crotonoyl-CoA(4-) [PMID 11705404, 15274622, 18775954]; trans-4-carboxybut-2-enoyl-CoA(5-) [PMID 11705404].
- HAAO controls production of cis,cis-2-amino-3-(3-oxoprop-1-enyl)but-2-enedioate [PMID 7514594, 12007609].
- IDO1 controls production of N-formyl-L-kynurenine zwitterion [PMID 12766158, 18274832].
- IDO2 controls production of N-formyl-L-kynurenine zwitterion [PMID 17671174].
- KMO controls production of 3-hydroxy-L-kynurenine zwitterion [PMID 9237672, 10672018].
- KYNU controls production of 3-hydroxyanthranilate, L-alanine zwitterion [PMID 9180257].
- TDO2 controls production of N-formyl-L-kynurenine zwitterion [PMID 18027945, 18370401].
- acetoacetyl-CoA(4-) reacts with coenzyme A(4-) [PMID 3709573].
- coenzyme A(4-) reacts with 2-oxoadipate(2-) [PMID 2188967, 9727038, 11752427, 15946682].

Genes (14): ACAT1, ACAT2, ACMSD, AFMID, ALDH8A1, DHTKD1, ECHS1, GCDH, HAAO, IDO1, IDO2, KMO, KYNU, TDO2
Small molecules (35): (1S)-N-(1,3-benzodioxol-5-yl)-1-(hydroxymethyl)-7-methoxy-9-methyl-1'-spiro[2,3-dihydro-1H-pyrido[3,4-b]indole-4,4'-piperidine]carboxamide; (2Z,4E)-2-ammoniomuconate(1-); (3E)-2-oxohex-3-enedioate; (S)-3-hydroxybutanoyl-CoA(4-); 2-aminomuconate 6-semialdehyde(1-); 2-oxoadipate(2-); 3-hydroxy-L-kynurenine zwitterion; 3-hydroxyanthranilate; 3-hydroxybenzoate; L-alanine zwitterion; L-kynurenine zwitterion; L-tryptophan zwitterion; N-formyl-L-kynurenine zwitterion; acetoacetyl-CoA(4-); acetyl-CoA(4-); ammonium; cadmium(2+); chloride; chromium(3+); cis,cis-2-amino-3-(3-oxoprop-1-enyl)but-2-enedioate; cobalt(2+); coenzyme A(4-); crotonoyl-CoA(4-); formate; glutaryl-CoA(5-); iron(2+); iron(3+); kynurenic acid; picolinate; potassium(1+); pyridoxal 5'-phosphate(2-); quinolinate(2-); sodium(1+); trans-4-carboxybut-2-enoyl-CoA(5-); zinc(2+)